Organism: Homo sapiens

Regulation collected from pathway and interaction resources:
1. CDK5 (Cyclin-dependent kinase 5) activates [this gene product] [SPIKE; PMID 20484029]
2. MYC (Myc proto-oncogene protein) inhibits [this gene product] [SPIKE; PMID 17093053]
3. PRKCA (Protein kinase C alpha type) acts on [this gene product] [PhosphoSite, SIGNOR, iPTMnet; PMID 20940393]
4. Signalling regulators without a cited paper, each activates [this gene product]: CXCL12, CXCR4 [Wang]; RALGDS [KEGG-MEDICUS, Wang]; SMO [Cui2007, Wang]
5. Phosphorylation at Ser198 by PRKCA [PhosphoSite, SIGNOR; PMID 20940393]
6. Binding partners, no direction known: CALM1 [HPRD, Lit-BM-17, SPIKE; PMID 12034722, 16189514]; CALM2 [Lit-BM-17, SPIKE; PMID 12034722, 16189514]; CALM3 [Lit-BM-17, SPIKE; PMID 12034722, 16189514]; EXOC2 [HINT, InnateDB, Lit-BM-17; PMID 14525976, 17018283, 24056301, 21241894, 27173435]; EXOC8 [HINT, Lit-BM-17; PMID 14525976, 33961781, 21241894, 24056301, 27173435]; NOTCH1 [Cui2007, Wang]; [this gene product] [HINT, NetPath; PMID 33214225, 9422736]; REPS1 [HPRD, SPIKE; PMID 9422736, 16189514]; SKI [Cui2007, Wang]; SMAD2 [Cui2007, Wang]; STK36 [Cui2007, Wang]; SUFU [Cui2007, Wang]; UBE2D3 [Cui2007, Wang]

Intercellular roles and location: intracellular, plasma membrane
NetPath pathways: Epidermal growth factor receptor (EGFR)

Target: RALB
Identifier: P11234
Protein name: Ras-related protein Ral-B